MNXR172846: (S)-2-hydroxy-acid oxidase

Reaction: L-2-Hydroxyglutarate oxidase + (S)-2-hydroxyglutarate = Enzyme-ligand complex
Not balanced or not checked.
EC numbers: 1.1.3.15 ((S)-2-hydroxy-acid oxidase)

The same reaction in each source database:
- SABIO-RK 15063: (S)-2-Hydroxyglutarate + L-2-Hydroxyglutarate oxidase = Enzyme-ligand complex
